Functions of phosphoinositides in the cell
A Mathematical Model of the Phosphoinositide Pathway. Daniel V. Olivença, et al. Sci Rep. 2018;8:3904. PMC5834545, F2

Functions of phosphoinositides in the cell. Phosphoinositides are signalling lipids that are cell membrane identifiers. PI(4,5)P2 marks the plasma membrane, PI(3)P the early endosomes, PI(4)P the Golgi, PI(3,5)P2 the late endosomes, PI the ER; finally, PI(3,4,5)P3 is present in the basolateral part of the plasma membrane and absent from the apical part. Phosphoinositides are also second messengers, precursors to other signalling molecules and membrane protein docking sites and regulators.

Automatic matches of the figure's words to Homo sapiens gene names (unchecked): PLCD1, PLCB3, PLCB4, PLCZ1, PLCG1, PLCG2, PLCD4, PLCD3, PLCB2, PLCE1, PLCB1
